Reactions and enzymes of one metabolic pathway
1. UDP-N-acetyl-alpha-D-glucosamine + acetyl-CoA = 4-O-acetyl-UDP-N-acetylglucosamine + coenzyme A
   enzyme:  (EC 2.3.1)
   note: natural substrates
   ids: MetaCyc RXN-15652
2. 4-O-acetyl-N-acetylmannosamine + phosphoenolpyruvate + H2O = N-acetyl-7-O-acetylneuraminate + phosphate
   enzyme:  (EC 2.5.1)
   note: natural substrates
   ids: MetaCyc RXN-15654
3. N-acetyl-7-O-acetylneuraminate + CTP = CMP-N-acetyl-7-O-acetyl-beta-neuraminate + diphosphate
   enzyme:  (EC 2.7.7)
   note: natural substrates
   ids: MetaCyc RXN-15655
4. 4-O-acetyl-UDP-N-acetylglucosamine + H2O = 4-O-acetyl-N-acetylmannosamine + UDP + H+
   enzyme:  (EC 3.2.1)
   note: natural substrates
   ids: MetaCyc RXN-15653
Gene names in square brackets are Swiss-Prot proteins with that EC number.

Pathway: CMP-N-acetyl-7-O-acetylneuraminate biosynthesis (MetaCyc pathway; reactions matched in BKMS-react)